Relations of Homo sapiens SPRY2 in PhosphoSitePlus, through Pathway Commons

SPRY2 has its phosphorylation controlled by DYRK1A [PMID 18678649, 20804972]; MKNK1 [PMID 16479008, 17255109, 19690147, 19864419, 23312004, 37045830]; MKNK2 [PMID 16479008, 17255109, 19690147, 19864419, 23312004, 37045830]; PRKD1 [PMID 16479008, 17255109, 19690147, 19864419, 37045830]; SRC [PMID 12593795, 12815057, 15564375, 15637081, 16000370, 16479008 and 8 more].